L-valine biosynthesis in Pseudomonas aeruginosa (strain UCBPP-PA14)

Class: Amino-acid biosynthesis

Sub-pathway: L-valine from pyruvate
Step 2 of 4: Ketol-acid reductoisomerase (NADP(+)), gene ilvC (PA14_62130), UniProt Q02FX9, EC 1.1.1.86
  (2R)-2,3-dihydroxy-3-methylbutanoate + NADP(+) = (2S)-2-acetolactate + NADPH + H(+) [RHEA:22068]
  (2R,3R)-2,3-dihydroxy-3-methylpentanoate + NADP(+) = (S)-2-ethyl-2-hydroxy-3-oxobutanoate + NADPH + H(+) [RHEA:13493]
  Cofactors: Mg(2+)
  Function: Involved in the biosynthesis of branched-chain amino acids (BCAA). Catalyzes an alkyl-migration followed by a ketol-acid reduction of (S)-2-acetolactate (S2AL) to yield (R)-2,3-dihydroxy-isovalerate. In the isomerase reaction, S2AL is rearranged via a Mg-dependent methyl migration to produce 3-hydroxy-3-methyl-2-ketobutyrate (HMKB). In the reductase reaction, this 2-ketoacid undergoes a metal-dependent reduction by NADPH to yield (R)-2,3-dihydroxy-isovalerate.
  Evidence for the pathway: by sequence model
Step 3 of 4: Dihydroxy-acid dehydratase, gene ilvD (PA14_04630), UniProt Q02U62, EC 4.2.1.9
  (2R)-2,3-dihydroxy-3-methylbutanoate => 3-methyl-2-oxobutanoate + H2O [RHEA:24809]
  (2R,3R)-2,3-dihydroxy-3-methylpentanoate => (S)-3-methyl-2-oxopentanoate + H2O [RHEA:27694]
  Cofactors: [2Fe-2S] cluster, Mg(2+)
  Function: Functions in the biosynthesis of branched-chain amino acids. Catalyzes the dehydration of (2R,3R)-2,3-dihydroxy-3-methylpentanoate (2,3-dihydroxy-3-methylvalerate) into 2-oxo-3-methylpentanoate (2-oxo-3-methylvalerate) and of (2R)-2,3-dihydroxy-3-methylbutanoate (2,3-dihydroxyisovalerate) into 2-oxo-3-methylbutanoate (2-oxoisovalerate), the penultimate precursor to L-isoleucine and L-valine, respectively.
  Evidence for the pathway: by sequence model
